Ubiquinone metabolism

Organism: Neospora caninum Liverpool
Source: Library of Apicomplexan Metabolic Pathways (LAMP)

Ubiquinone, also known as coenzyme Q is an integral component of electron transport chain. In electron transport chain of inner mitochondrial membrane, ubiquinone acts as an electron carrier transferring electrons from NADH dehydrogenase (complex I) and succinate dehydrogenase (complex II) to cytochrome bc1 complex (complex III). Ubiquinone is synthesised from chorimsate, end product of shikimate pathway in nine enzyme-catalysed reactions. The other important co-substrates involved in this pathway are glutamine, isoprenoids (terpenoid metabolism) and S-adenosyl methionine (methionine metabolism). This pathway is identical in all apicomplexans including Toxoplasma gondii, Neospora caninum and Plasmodium falciparum and the enzymes missing in the genomes of all these species are oxo-acid lyase and 3-octaprenyl-4-hydroxybenzoate carboxy-lyase.

Sources and fates of metabolites:
- substrate Chorismate, from Shikimate biosynthesis
- product Pyruvate, used in Pyruvate metabolism, Alanine metabolism
- substrate Glutamine, from Glutamate metabolism
- product Glutamate, used in Glutamate metabolism
- substrate All-trans-Geranyl-Geranyl-PP, from Terpenoid metabolism
- substrate S-adenosylmethionine, from Methionine metabolism
- product S-adenosylhomocysteine, used in Methionine metabolism

Enzymes:
- FAD-dependent monooxygenase (Ubiquinone biosynthesis monooxygenase); EC Number: 1.14.13.-; Gene id: NCLIV_032510
- UbiB Hydroxylase (2-octaprenylphenol hydroxylase); EC Number: 1.14.13.-; Gene id: NCLIV_063390
- Ubiquinone/menaquinone biosynthesis methyltransferase; EC Number: 2.1.1.-; Gene id: NCLIV_002130
- Ubiquinone/menaquinone biosynthesis methyltransferase; EC Number: 2.1.1.-; Gene id: NCLIV_029250
- Ubiquinone/menaquinone biosynthesis methyltransferase; EC Number: 2.1.1.-; Gene id: NCLIV_064020
- 3-demethylubiquinone-9 3-O-methyltransferase; EC Number: 2.1.1.64; Gene id: NCLIV_039200
- 3-demethylubiquinone-9 3-O-methyltransferase; EC Number: 2.1.1.64; Gene id: NCLIV_065110
- p-hydroxybenzoate-polyprenyltransferase; EC Number: 2.5.1.-; Gene id: NCLIV_027400
- 3-octaprenyl-4-hydroxybenzoate carboxy-lyase; EC Number: 4.1.1.-; Gene id: Missing in annotation
- Oxo-acid lyase; EC Number: 4.3.1.-; Gene id: Missing in annotation
- Coq4; EC Number: none; Gene id: NCLIV_007060
- ABC1 protein required for ubiquinone biosynthesis; EC Number: none; Gene id: NCLIV_021150
